# CceR (GapR) regulon

Organism: Roseovarius sp. 217
Source: RegPrecise 3
Regulator type: Transcription factor
Size: 13 genes in 8 operons
Method: comparative genomics reconstruction; positions are relative to the first gene's start codon

Regulated operons:
Operon cceR
  Site: GGGCGTTCGCGGTAACAATG at -46 (score 4.6)
  cceR (ROS217_09370): Transcriptional regulator for central carbohydrate metabolism, LacI family
Operon pykA
  Site: CGATGTTAGCGTTAACATTG at -51 (score 5.4)
  pykA (ROS217_12046): Pyruvate kinase (EC 2.7.1.40)
Operon gapA
  Sites: TTGCGTTAGCGCAATCACCG at -150 (score 4.7); CTAGGTTAACGCTAACATCC at -109 (score 4.9)
  gapA (ROS217_23117): Gllyceraldehyde-3-phosphate dehydrogenase (EC 1.2.1.13)
Operon pckA
  Site: AAGTGATTGCGCTAACTTGG at -77 (score 4.8)
  pckA (ROS217_15745): Phosphoenolpyruvate carboxykinase (EC 4.1.1.49)
Operon pckA
  Sites: GCGCGTTGTCGCTAACATAC at -197 (score 4.8); GTCTGGTTGCGCTAACTTGC at -177 (score 5.1); GCTTGGTTGCGCTAACTGCA at -157 (score 4.9)
  pckA (ROS217_04095): Phosphoenolpyruvate carboxykinase (EC 4.1.1.49)
Operon atpH-atpA-atpG-atpD-atpC-atpI
  Site: CCATGATAGCGTTAACGCTT at -214 (score 4.6)
  atpH (ROS217_14311): ATP synthase delta chain (EC 3.6.3.14)
  atpA (ROS217_14316): ATP synthase alpha chain (EC 3.6.3.14)
  atpG (ROS217_14321): ATP synthase gamma chain (EC 3.6.3.14)
  atpD (ROS217_14326): ATP synthase beta chain (EC 3.6.3.14)
  atpC (ROS217_14331): ATP synthase epsilon chain (EC 3.6.3.14)
  atpI (ROS217_14336): ATP synthase protein I
Operon fba
  Site: TTCTGTTAGCGCCACCACGA at -85 (score 4.7)
  fba (ROS217_17772): Fructose-bisphosphate aldolase class I (EC 4.1.2.13)
Operon gapB
  Site: AATTGTTAGCGCTAACATAT at -35 (score 5.7)
  gapB (ROS217_23127): Glyceraldehyde-3-phosphate dehydrogenase (EC 1.2.1.13)

Biological process: Central carbohydrate metabolism
Effector: 6-phosphogluconate
Regulator family: LacI
Regulator locus tag: ROS217_09370
Regulog: CceR (GapR) - Rhodobacterales
